win (ZFIN:ZDB-GENE-070117-2471)
GO-CAM causal activity model. Organism: Danio rerio.

Annotated activities:
- ZDB-GENE-070117-2471 acts causally upstream of or within neuron cellular homeostasis [mutant phenotype: PMID 9007241]
- ZDB-GENE-070117-2471 acts causally upstream of or within brain morphogenesis [mutant phenotype: PMID 9007241]